# CDKL4
Organism: Homo sapiens
Identifier: Q5MAI5
Protein name: Cyclin-dependent kinase-like 4

Regulation collected from pathway and interaction resources:
- E2F4 (Transcription factor E2F4) regulates transcription of CDKL4 [HTRIdb; PMID 17531812]
- FOXP3 (Forkhead box protein P3) regulates transcription of CDKL4 [HTRIdb; PMID 20554955]

Intercellular roles and location: intracellular, receptor